A KEGG ortholog group

## Pathways
  Viral genome structure (map03230)
  Virion - Influenza virus (map03261)
  Influenza A (map05164)

## Functional classification
  KEGG Orthology (KO) > Brite Hierarchies > Viral protein families > Viral proteins
  Viral proteins > -ssRNA viruses > Influenza virus

The ortholog described above: Influenza A virus nuclear export protein
KEGG ortholog K19395
Symbol: NEP, NS2

## References
  O'Neill RE et al. The influenza virus NEP (NS2 protein) mediates the nuclear export of viral ribonucleoproteins. EMBO J 17:288-96 (1998) PMID:9427762
